# bZIP transcription factor complex, ATF3-CEBPA
Organism: Homo sapiens
Complex Portal accession: CPX-6469
Assembly: Heterodimer

Transcription factor complex which binds to a specific DNA consensus sequence to regulate transcription. The DNA recognition sequence depends on the composition of the bZIP dimer with the complex either binding to the preferred region of one of the partners or to a novel bZIP cognate site.

Properties: Dimerization is mediated by the basic leucine-zipper (bZIP) 60-80 amino acid domain, consisting of a highly conserved DNA binding basic region and a more diversified leucine zipper dimerization region. The latter domain adopts an alpha helical structure where leucine, or leucine-like, side chains line up on the same side of the helix and interact with the alpha helix of the leucine zipper of the other family member to enable dimer formation. DNA binding specificity appears to be linked to low-affinity binding sites which guide transcription factors to their cognate target sites.

Gene Ontology: RNA polymerase II transcription regulatory region sequence-specific DNA binding (GO:0000977); RNA polymerase II transcription regulator complex (GO:0090575); nucleus (GO:0005634); DNA-binding transcription factor activity, RNA polymerase II-specific (GO:0000981); regulation of transcription by RNA polymerase II (GO:0006357)

Components:
1. ATF3 (Cyclic AMP-dependent transcription factor ATF-3, UniProt P18847), 1 copy
2. CEBPA (CCAAT/enhancer-binding protein alpha, UniProt P49715), 1 copy

Evidence: physical interaction evidence used in manual assertion (ECO:0000353); intact:EBI-26586432
References: PMID 32922364, PMID 28186491, PMID 23661758